CRELD1 (Homo sapiens): relations recorded in Comparative Toxicogenomics Database
This database curates links between chemicals and genes. Its gene-to-gene pairs are inferred by rule, often only because both genes are linked to the same chemical, so the cited papers may not show a direct effect.

CRELD1 has its expression controlled by TGFB1 [PMID 30165855].
CRELD1 has its state changed by ABCB1 [PMID 25728017, 28903495]; ALAD [PMID 16341691, 19515364, 20510440, 28903495, 30025905, 30081045]; ALDH2 [PMID 28212632, 28903495]; BACH1 [PMID 28903495, 36096218]; GCLM [PMID 25728017, 28903495]; GSTT1 [PMID 25728017, 28903495]; HECTD4 [PMID 28212632, 28903495]; MT2A [PMID 22005883, 28903495]; MYL2 [PMID 28212632, 28903495]; SLC11A2 [PMID 25483413, 28903495]; SLC4A7 [PMID 17687451, 28903495]; STIM1 [PMID 24953315, 28903495]; TRPC1 [PMID 24953315, 28903495]; VDR [PMID 19515364, 20692022, 23433214, 28903495].
CRELD1 is affected by 17beta-estradiol [PMID 30165855]; 2-methylcholine [PMID 21179406]; 4,4'-sulfonyldiphenol [PMID 34186270]; 5-aza-2'-deoxycytidine [PMID 23300844]; Arsenic [PMID 25304211]; Selenium [PMID 19244175]; aflatoxin B1 [PMID 30157460]; aristolochic acid A [PMID 33212167]; benzo[a]pyrene [PMID 27901495]; bis(2-ethylhexyl) phthalate [PMID 31163220]; bisphenol A [PMID 34186270]; butanal [PMID 26079696]; cadmium atom [PMID 35301059]; cisplatin [PMID 23300844]; cyclosporin A [PMID 19159671]; deoxynivalenol [PMID 31863870, 35307453]; doxorubicin [PMID 29803840]; hydrogen peroxide [PMID 18951874]; lead(0) [PMID 28903495]; methylmercury chloride [PMID 28001369]; silicon dioxide [PMID 25895662]; sodium arsenite [PMID 28589171, 34032870]; sunitinib [PMID 31533062]; thapsigargin [PMID 22378314]; theophylline [PMID 18951874].
CRELD1 is affected by trichostatin A [PMID 24935251]; tunicamycin [PMID 22378314, 29453283]; valproic acid [PMID 17292431, 23179753, 25979313].